probable transcriptional regulator (PA2718)

Organism: Pseudomonas aeruginosa PAO1
Location: Cytoplasmic
General function: regulation of transcription, DNA-templated
Specific function: DNA binding

Gene Ontology
Function: DNA binding
Process: regulation of transcription, DNA-templated